# transcription factor IIIC multisubunit complex

Organism: Homo sapiens
Source: CORUM
Cell line: HeLa S3 cells
Purification: cosedimentation through density gradient
Reference: PMID 9660958

The authors differentiate two forms of the isolated complexes, the sucrose gradient centrifugation isolated complex and the immunopurified complex of Hela S3 cell line (C alpha 12), which is called holo TFIIIC. Only the holo TFIIIC shows the further additional components topo I and PC4. At the time of annotation, the additional members of subcomplex TFIIIC1, 70 kDa, 50 kDa, 45kDa and 40 kDa protein were unidentified.

Subunits (5):
- GTF3C1 (general transcription factor IIIC subunit 1): General transcription factor 3C polypeptide 1
- GTF3C2 (general transcription factor IIIC subunit 2): General transcription factor 3C polypeptide 2
- GTF3C3 (general transcription factor IIIC subunit 3): General transcription factor 3C polypeptide 3
- GTF3C4 (general transcription factor IIIC subunit 4): General transcription factor 3C polypeptide 4
- GTF3C5 (general transcription factor IIIC subunit 5): General transcription factor 3C polypeptide 5

Synonyms: TFIIIC complex
Functions: DNA binding; nucleus; regulation of DNA-templated transcription; regulation of RNA biosynthetic process
